EC 2.5.1.34: 4-dimethylallyltryptophan synthase

Other names: tryptophan dimethylallyltransferase
Class: Transferases (EC 2.-.-.-) > Transferring alkyl or aryl groups, other than methyl groups (EC 2.5.-.-) > Transferring alkyl or aryl groups, other than methyl groups (EC 2.5.1.-)
Reaction catalysed:
- dimethylallyl diphosphate + L-tryptophan = 4-(3-methylbut-2-enyl)-L-tryptophan + diphosphate
Rhea reactions: dimethylallyl diphosphate + L-tryptophan = 4-(3-methylbut-2-enyl)-L-tryptophan + diphosphate (RHEA:14173)
Pathways recorded on its proteins:
- Alkaloid biosynthesis; ergot alkaloid biosynthesis (13)
- Alkaloid biosynthesis (1)
- Secondary metabolite biosynthesis (1)

Swiss-Prot proteins (15 in 13 organisms):
- Arthroderma otae (strain ATCC MYA-4605 / CBS 113480) (Microsporum canis): dmaW (C5FTN3)
- Aspergillus fumigatus (strain ATCC MYA-4609 / CBS 101355 / FGSC A1100 / Af293) (Neosartorya fumigata): dmaW (Q50EL0)
- Aspergillus nidulans (strain FGSC A4 / ATCC 38163 / CBS 112.46 / NRRL 194 / M139) (Emericella nidulans): nptA (C8VEJ5)
- Balansia obtecta: dmaW (Q6X1E1)
- Claviceps fusiformis (Ergot fungus): dmaW (Q12594)
- Claviceps purpurea (Ergot fungus) (Sphacelia segetum): dmaW (P0CT20)
- Claviceps purpurea (strain 20.1) (Ergot fungus) (Sphacelia segetum): dmaW2 (Q9C141), dmaW (M1WA41)
- Epichloe coenophiala (Tall fescue endophyte fungus) (Neotyphodium coenophialum): dmaW1 (Q6X2E2), dmaW2 (Q6X2E1)
- Epichloe typhina x Neotyphodium lolii (Neotyphodium sp. (strain Lp1)): dmaW (Q6X2E3)
- Penicillium expansum (Blue mold rot fungus): cnsF (A0A0A2JWD0)
- Penicillium roqueforti (strain FM164): ifgA (W6QIM8)
- Trichophyton mentagrophytes (strain ATCC MYA-4681 / CBS 112371) (Arthroderma benhamiae): dmaW (D4AK48)
- Trichophyton verrucosum (strain HKI 0517): dmaW (D4D449)
